Possible Homo sapiens genes, matched automatically to the figure's text: F8, F9, PPOX, CRX, RPGR, POR, VDAC2, CXADR, HBA1, HBA2, HBB, HBD, HBE1, HBG1, HBG2, HBM, HBQ1, HBZ, ENO1, SMOX, PAOX, IK, DYRK3

Caption: Expression profiles of the DEGs and accumulation of the DAMs involved in chlorophyll and heme metabolism pathway in leaves of ‘Ziyan Gongzhu’ at the four developmental stages. The scale bar represents the changes of gene expression pattern/metabolite accumulation: red/yellow rectangle indicates upregulated expression pattern, blue rectangle indicates downregulated expression pattern, and the white rectangle indicates gene or metabolite whose expression and accumulation did not change. The normalized signal intensity ranged from -1.0 to 1.0, which was consistent with color changes from blue to red/yellow. (T1: purple red leaf (RHS 67A), T2: light purple leaf (RHS 65A), T3: yellow green leaf (RHS 1C), T4: dark green leaf (RHS N137A)
Paper: Mechanisms for leaf color changes in Osmanthus fragrans ‘Ziyan Gongzhu’ using physiology, transcriptomics and metabolomics. Peng Guo, et al. BMC Plant Biol. 2023;23(NA):453. PMC10523669, F15
Pathway figure: Expression profiles of the DEGs and accumulation of the DAMs involved in chlorophyll and heme metabolism pathway in leaves of ‘Ziyan Gongzhu’ at the four developmental stages
